Compound: 1-Hydroxy-6-methoxypyrene
KEGG compound C18261
Also called: 6-Methoxy-1-pyrenol

[Properties]
* Formula: C17H12O2
* Exact mass: 248.0837
* Mol weight: 248.27

[Reactions]
* 1-Methoxypyrene-6,7-oxide <=> 1-Hydroxy-6-methoxypyrene (R09179)
* 1-Hydroxy-6-methoxypyrene + CH3-R <=> 1,6-Dimethoxypyrene + R (R09180, EC 2.1.1.-)

[Pathways]
* Polycyclic aromatic hydrocarbon degradation (map00624)
* Microbial metabolism in diverse environments (map01120)

[Cross-references]
* PubChem: 103061443
* ChEBI: 81612
